Nanoparticle or liposome encapsulation provides a promising strategy to improve the delivery and effectiveness of PI3K inhibitors and cancer vaccines within the tumor microenvironment
Targeting PI3K Signaling to Overcome Tumor Immunosuppression: Synergistic Strategies to Enhance Cancer Vaccine Efficacy. Ran Cui, et al. Vaccines (Basel). 2025 Mar;13(3). PMC11946485, F6

Nanoparticle or liposome encapsulation provides a promising strategy to improve the delivery and effectiveness of PI3K inhibitors and cancer vaccines within the tumor microenvironment. Encapsulation protects the PI3K inhibitors from premature degradation and ensures targeted release at the tumor site, improving drug bioavailability and reducing off-target effects. The nanoparticles are engineered to deliver their payload near tumor cells, enabling the inhibitors to effectively interfere with the PI3K signaling pathway by targeting receptor tyrosine kinases (RTKs) and downstream signaling molecules such as PIP3, thereby inhibiting tumor growth. This approach not only enhances the therapeutic efficacy of PI3K inhibitors but also provides a platform for co-delivery with cancer vaccines, synergistically modulating the immune response and improving antitumor efficacy

Automatic matches of the figure's words to Homo sapiens gene names (unchecked): PIK3CA, PIK3CB, PIK3CD, PIK3CG, PIK3R3, PIK3R4, PIK3R5, PIK3R6, PIK3R1, PIK3R2, ANGPT1, ANGPT2, ANGPT4, AREG, BDNF, CSF1, EFNA1, EFNA2, EFNA3, EFNA4, EFNA5, EGF, EREG, FGF1, FGF10, FGF16, FGF17, FGF18, FGF19, FGF2, FGF20, FGF21, FGF22, FGF23, FGF3, FGF4, FGF5, FGF6, FGF7, FGF8, FGF9, FLT3LG, HGF, IGF1, IGF2, INS, KITLG, NGF, NTF3, NTF4, PDGFA, PDGFB, PDGFC, PDGFD, PGF, TGFA, VEGFA, VEGFB, VEGFC, VEGFD, ARHGEF7, CBFA2T2, PPP1R13B, PPP1R12C, CUX1, SART3, PTEN, KRAS, HRAS, NRAS
